# uncharacterized protein
KEGG ortholog K09989

## Functional classification
  KEGG Orthology (KO) > Not Included in Pathway or Brite > Poorly characterized > Function unknown

## Genes in model organisms
  Pseudomonas aeruginosa PAO1: PA2705

## Cross-references
  COG: COG3825
